SNORD102 (Homo sapiens): relations recorded in Comparative Toxicogenomics Database

SNORD102 is affected by benzo[e]pyrene [PMID 30157460]; methapyrilene [PMID 30157460].